Reactions of a pathway with the enzymes measured for them (part 2 of 5)
162. L-Fuconate <-> H2O + 2-Dehydro-3-deoxy-L-fuconate
   L-fuconate dehydratase (EC 4.2.1.68): Xanthomonas campestris XCC4069 (Q8P3K2)
163. 2 H+ + Tetrachloroethene <-> HCl + Trichloroethene
164. Coenzyme A + Citrate <-> H2O + Acetyl-CoA + Oxaloacetate
   homocitrate synthase (EC 2.3.3.14): Azotobacter vinelandii nifV (P05342); Saccharomyces cerevisiae LYS20 (P48570), LYS21 (Q12122)
   citrate (Si)-synthase (EC 2.3.3.1): Bos taurus CS (Q29RK1); Escherichia coli gltA (P0ABH7); Gallus gallus CS (P23007); Rattus norvegicus Cs (Q8VHF5); Saccharomyces cerevisiae CIT1 (P00890), CIT3 (P43635); Sus scrofa CS (P00889); Talaromyces trachyspermus; Teladorsagia circumcincta; Thermus thermophilus lys20 (O87198)
   citrate synthase (unknown stereospecificity) (EC 2.3.3.16): Acinetobacter calcoaceticus (subsp. anitratus) gltA (P20902); Arthrobacter sp. gltA (O34002); Azotobacter vinelandii; Bacillus subtilis citZ (P39120); Escherichia coli gltA (P0ABH7); Halobacterium volcanii citZ (D4GS06); Helicobacter pylori; Mycobacterium bovis; Mycobacterium smegmatis; Mycobacterium tuberculosis; Thermosulfidibacter takaii gltA (A0A0S3QTD0)
   citrate (Re)-synthase (EC 2.3.3.3): Clostridium kluyveri CKL_0973 (A5N6T4); Dehalococcoides mccartyi cbdbA1708 (P0DO96)
   activators (+): AMP; K+; KCl
   inhibitors (-): 2-Oxoglutarate; ADP; AMP; ATP; NADH; Propanoyl-CoA; Succinyl-CoA; p-Chloromercuribenzoate
   cofactors: Mn2+
165. ATP + Coenzyme A + Citrate <-> ADP + Phosphate + (3S)-Citryl-CoA
166. ATP + Coenzyme A + Citrate <-> ADP + Phosphate + Acetyl-CoA + Oxaloacetate
   ATP citrate synthase (EC 2.3.3.8): Homo sapiens
167. Citrate <-> H2O + cis-Aconitate
   aconitate hydratase (EC 4.2.1.3): Bacillus cereus; Bos taurus; Escherichia coli acnA (P25516), acnB (P36683); Helicobacter pylori; Rattus norvegicus Aco1 (Q63270), Aco2 (Q9ER34); Sulfolobus acidocaldarius aceA (Q4J6V4), acnA (Q4J9H0); Trypanosoma brucei brucei ACO (Q9NJQ8)
   inhibitors (-): Fluorocitrate; Tricarballylate; trans-Aconitate
   cofactors: [4Fe-4S] cluster
168. 4-Hydroxy-4-methyl-2-oxoglutarate <-> 2 Pyruvate
   4-hydroxy-4-methyl-2-oxoglutarate aldolase (EC 4.1.3.17): Pseudomonas putida Pput_1361 (A5W059)
   inhibitors (-): Oxalate
   cofactors: Mg2+; Mn2+
169. NAD+ + cis-4,5-Dihydroxycyclohexa-1(6),2-diene-1,2-dicarboxylate <-> NADH + H+ + 4,5-Dihydroxyphthalate
170. L-Malate <-> CO2 + L-Lactate
   Oxidoreductases (EC 1): Lactobacillus plantarum
   malolactic enzyme (EC 4.1.1.101): Oenococcus oeni mleA (Q48796)
   inhibitors (-): Citrate; D-Tartrate; Ethanol; Succinate
   cofactors: Mn2+; NAD+
171. ATP + Coenzyme A + L-Malate <-> ADP + Phosphate + L-Malyl-CoA
172. NAD+ + L-Malate <-> NADH + H+ + Oxaloacetate
   malate dehydrogenase (EC 1.1.1.37): Aquaspirillum arcticum mdh (Q9ZF99); Bos taurus MDH2 (Q32LG3); Comamonas testosteroni; Corynebacterium glutamicum mdh (Q8NN33); Cryptococcus neoformans; Echinococcus granulosus; Escherichia coli mdh (P61889); Helicobacter pylori; Homo sapiens MDH1 (P40925); Methanocaldococcus jannaschii comC (Q58820), mdh (Q60176); Methanospirillum hungatei Mhun_1155 (Q2FPC3); Methanothermobacter thermautotrophicus; Methanothermus fervidus mdh (P16142); Mycobacterium bovis mdh (A1KI28); Mycobacterium tuberculosis mdh (P9WK13); Pisum sativum; Plasmodium falciparum Q6VVP7; Saccharomyces cerevisiae MDH2 (P22133); Schistosoma mansoni P37227; Sphyraena idiastes cMDH-S (Q90YZ9); Spinacia oleracea; Sus scrofa MDH2 (P00346), MDH1 (P11708); Talaromyces emersonii mdh1 (Q8TG27), mdh1 (Q8X1C8); Thermosulfidibacter takaii mdh (A0A0S3QTC6); Thermus thermophilus mdh (P10584); Triticum aestivum Q6XEB8; Zea mays
   malate dehydrogenase (NADP+) (EC 1.1.1.82): Escherichia coli; Zea mays P15719
   malate dehydrogenase [NAD(P)+] (EC 1.1.1.299): Methanothermobacter thermautotrophicus mdh (D9PVI7)
   L-lactate dehydrogenase (EC 1.1.1.27): Geobacillus stearothermophilus; Homo sapiens
   inhibitors (-): 2-Oxoglutarate; ADP; Gossypol; Heparin; Hycanthone; Malate
173. L-Malate + Acceptor <-> Oxaloacetate + Reduced acceptor
174. Coenzyme A + L-Malate <-> H2O + Acetyl-CoA + Glyoxylate
   malate synthase (EC 2.3.3.9): Fomitopsis palustris; Helicobacter pylori
175. NAD+ + L-Malate <-> Pyruvate + NADH + H+ + CO2
   malate dehydrogenase (oxaloacetate-decarboxylating) (EC 1.1.1.38): Ascaris suum P27443; Escherichia coli maeA (P26616); Homo sapiens ME2 (P23368)
   malate dehydrogenase (decarboxylating) (EC 1.1.1.39): Ascaris suum; Homo sapiens ME2 (P23368); Lactobacillus plantarum; Lipomyces starkeyi; Pisum sativum; Solanum tuberosum P37221, P37225; Zea mays
   malate dehydrogenase (oxaloacetate-decarboxylating) (NADP+) (EC 1.1.1.40): Arabidopsis thaliana NADP-ME1 (O82191), NADP-ME4 (Q9CA83), NADP-ME2 (Q9LYG3), NADP-ME3 (Q9XGZ0); Homo sapiens ME1 (P48163), ME3 (Q16798); Sulfolobus solfataricus; Zea mays MOD1 (P16243)
   activators (+): Coenzyme A; Fumarate; Mg2+; Mn2+
   inhibitors (-): ATP
   cofactors: Mg2+; Mn2+; MnCl2
176. NADP+ + L-Malate <-> Pyruvate + H+ + NADPH + CO2
   malate dehydrogenase (oxaloacetate-decarboxylating) (NADP+) (EC 1.1.1.40): Amaranthus retroflexus; Amaranthus tricolor; Anas platyrhynchos ME1 (P28227); Arabidopsis thaliana NADP-ME1 (O82191), NADP-ME4 (Q9CA83), NADP-ME2 (Q9LYG3), NADP-ME3 (Q9XGZ0); Columba livia ME1 (P40927); Digitaria sanguinalis; Eleusine indica; Escherichia coli maeB (P76558); Homo sapiens ME2 (P23368), ME1 (P48163), ME3 (Q16798); Miscanthus sinensis; Nicotiana tabacum; Oryza sativa ME6 (P43279); Portulaca oleracea; Rattus norvegicus Me2 (D3ZJH9); Ricinus communis; Saccharum officinarum; Sedum spectabile; Setaria viridis; Sorghum bicolor; Sulfolobus solfataricus; Zea mays MOD1 (P16243)
   malate dehydrogenase (oxaloacetate-decarboxylating) (EC 1.1.1.38): Escherichia coli maeA (P26616); Homo sapiens ME2 (P23368)
   malate dehydrogenase (decarboxylating) (EC 1.1.1.39): Homo sapiens; Lipomyces starkeyi; Solanum tuberosum P37221, P37225
   isocitrate dehydrogenase (NADP+) (EC 1.1.1.42): Escherichia coli icd (P08200)
   activators (+): Fumarate; Mg2+; Mn2+
   inhibitors (-): 2-Oxoglutarate; AMP; ATP; Adenosine 2'-phosphate; Ba2+; Be2+; Ca2+; Cd2+; Co2+; Cu2+; Hg2+; Ni2+; Oxaloacetate; Strontium; Zn2+
   cofactors: Ammonium sulfate; Cd2+; Co2+; Mg2+; Mn2+
177. L-Malate + Succinyl-CoA <-> Succinate + L-Malyl-CoA
178. L-Malate <-> H2O + Fumarate
   fumarate hydratase (EC 4.2.1.2): Arabidopsis thaliana FUM1 (P93033), FUM2 (Q9FI53); Corynebacterium glutamicum fumC (Q8NRN8); Escherichia coli fumC (P05042), fumA (P0AC33), fumB (P14407), fumC (Q8FHA7), fumC (Q8X769); Helicobacter pylori; Homo sapiens FH (P07954); Mycobacterium bovis; Mycobacterium smegmatis; Mycobacterium tuberculosis fumC (P9WN93); Penicillium chrysogenum; Pisum sativum; Rattus norvegicus Fh (P14408); Saccharomyces cerevisiae FUM1 (P08417); Sus scrofa FH (P10173); Thermus thermophilus
   activators (+): Asparagine; Glucose 6-phosphate; Glutamine; Oxaloacetate; Pyruvate
   inhibitors (-): 2-Oxoglutarate; ADP; ATP; Acetyl-CoA; Citrate; Coenzyme A; D-Malate; D-Tartrate; GDP; GTP; Glucose 6-phosphate; Oxaloacetate; Phosphate; Phosphoenolpyruvate; Pyromellitate; Pyruvate; S-2,3-dicarboxyaziridine; Succinate; meso-Tartrate
   cofactors: [4Fe-4S] cluster
179. NADP+ + L-Malate <-> H+ + NADPH + Oxaloacetate
   malate dehydrogenase (NADP+) (EC 1.1.1.82): Glycine max P07591, P09856; Methanocaldococcus jannaschii comC (Q58820), mdh (Q60176); Methanothermus fervidus mdh (P16142); Pisum sativum P21528; Sorghum bicolor; Spinacia oleracea P07591, P09856, MDH (P52426); Zea mays P15719
   malate dehydrogenase [NAD(P)+] (EC 1.1.1.299): Methanothermobacter thermautotrophicus mdh (D9PVI7)
   malate dehydrogenase (EC 1.1.1.37): Corynebacterium glutamicum mdh (Q8NN33); Thermus thermophilus
   activators (+): Reduced thioredoxin
180. NADP+ + Testosterone <-> H+ + NADPH + Androst-4-ene-3,17-dione
   testosterone 17beta-dehydrogenase (NADP+) (EC 1.1.1.64): Homo sapiens AKR1C3 (P42330), AKR1C2 (P52895); Mus musculus Akr1c21 (Q91WR5); Rattus norvegicus Akr1c1 (Q3MHS3)
   alcohol dehydrogenase (NADP+) (EC 1.1.1.2): Cavia porcellus
   3alpha-hydroxysteroid dehydrogenase (A-specific) (EC 1.1.1.213): Homo sapiens AKR1C2 (P52895)
   carbonyl reductase (NADPH) (EC 1.1.1.184): Oryctolagus cuniculus
   inhibitors (-): EM-1404; Hexestrol; Indomethacin; N-(4-Chlorobenzoyl)-melatonin
181. NAD+ + Testosterone <-> NADH + H+ + Androst-4-ene-3,17-dione
   3(or 17)beta-hydroxysteroid dehydrogenase (EC 1.1.1.51): Homo sapiens HSD17B10 (Q99714); Rattus norvegicus Akr1c12 (Q2MHD9)
   3alpha(17beta)-hydroxysteroid dehydrogenase (NAD+) (EC 1.1.1.239): Cavia porcellus; Mesocricetus auratus
   estradiol 17beta-dehydrogenase (EC 1.1.1.62): Homo sapiens; Mus musculus Hsd17b8 (P50171); Rattus norvegicus Akr1c1 (Q3MHS3)
   3alpha-hydroxysteroid 3-dehydrogenase (EC 1.1.1.357): Homo sapiens AKR1C2 (P52895)
   inhibitors (-): Triton X-100
182. GTP + (2S)-2-Phospholactate <-> Diphosphate + (2S)-Lactyl-2-diphospho-5'-guanosine
   2-phospho-L-lactate guanylyltransferase (EC 2.7.7.68): Methanocaldococcus jannaschii cofC (Q58297), cobY (Q58517)
183. D-Glyceraldehyde 3-phosphate + D-Sedoheptulose 7-phosphate <-> D-Ribose 5-phosphate + D-Xylulose 5-phosphate
   transketolase (EC 2.2.1.1): Escherichia coli tktA (P27302); Homo sapiens TKT (P29401), TKTL1 (P51854); Mycobacterium tuberculosis tkt (P9WG25); Rattus norvegicus Tkt (P50137)
   inhibitors (-): D-Arabinose 5-phosphate
   cofactors: Mg2+; Thiamine diphosphate
184. D-Sedoheptulose 7-phosphate + Glyceraldehyde 3-phosphate <-> D-Ribose 5-phosphate + D-Xylulose 5-phosphate
   transketolase (EC 2.2.1.1): Escherichia coli tktA (P27302); Spinacia oleracea O20250
185. H2O + Phenanthrene-9,10-oxide <-> trans-9(S),10(S)-Dihydrodiolphenanthrene
186. 2-Chloro-3-oxoadipate <-> Succinate + Chloroacetic acid
187. NAD+ + (2-Naphthyl)methanol <-> NADH + H+ + 2-Naphthaldehyde
188. 2-Phosphoglycerate <-> Glycerate 3-phosphate
   phosphoglycerate mutase (2,3-diphosphoglycerate-dependent) (EC 5.4.2.11): Amycolatopsis methanolica A0A076MNR5; Equus caballus; Gallus gallus PGAM1 (Q5ZLN1); Homo sapiens PGAM1 (P18669); Rattus norvegicus Pgam2 (P16290); Saccharomyces cerevisiae GPM1 (P00950); Sus scrofa
   phosphoglycerate mutase (2,3-diphosphoglycerate-independent) (EC 5.4.2.12): Entamoeba histolytica
   activators (+): 2,3-Bisphospho-D-glycerate; 2,3-Bisphosphoglycerate; ADP; Mg2+
   inhibitors (-): 2,3-Bisphosphoglycerate; 2-Phosphoglycolate; KCl; Phosphate
   cofactors: 2,3-Bisphosphoglycerate
189. 2 H+ + O2 + Fluorene <-> 3,4-Dihydroxyfluorene
190. 2 H+ + O2 + Fluorene <-> 1,2-Dihydroxyfluorene
191. 2-Carboxy-2,5-dihydro-5-oxofuran-2-acetate <-> CO2 + 2-Oxo-2,3-dihydrofuran-5-acetate
192. 2-Carboxy-2,5-dihydro-5-oxofuran-2-acetate <-> 3-Carboxy-cis,cis-muconate
   3-carboxy-cis,cis-muconate cycloisomerase (EC 5.5.1.2): Pseudomonas putida pcaB (P32427)
   inhibitors (-): Cl-
193. 2-Keto-3-deoxy-D-galactonate <-> Pyruvate + D-Glyceraldehyde
   2-Keto-3-deoxygluconate aldolase (EC 4.1.2.55): Sulfolobus solfataricus O54288
194. Coenzyme A + ITP + Succinate <-> Phosphate + IDP + Succinyl-CoA
195. ITP + Oxaloacetate <-> Phosphoenolpyruvate + CO2 + IDP
   phosphoenolpyruvate carboxykinase (GTP) (EC 4.1.1.32): Ascaris suum PEPCK (Q05893); Cavia porcellus; Gallus gallus PCK1 (P05153), PCK2 (P21642); Mus musculus Pck1 (Q9Z2V4); Mycobacterium smegmatis pckG (Q9AGJ6); Ovis aries; Rana catesbeiana; Rattus norvegicus Pck1 (P07379); Sus scrofa
   phosphoenolpyruvate carboxykinase (ATP) (EC 4.1.1.49): Saccharomyces cerevisiae
   activators (+): 1,4-Dithiothreitol; Cd2+; Co2+; Fe2+; Mg2+; Mn2+; Zn2+
   inhibitors (-): (E)-Phosphoenol-2-ketobutyrate; (Z)-3-Bromo-phosphoenolpyruvate; (Z)-Phosphoenol-2-ketobutyrate; 2-Oxoglutarate; 2-Phosphoglycolate; D-Phospholactate; L-Phospholactate; Oxalate; alpha-(Dihydroxyphosphinylmethyl)acrylate
   cofactors: Co2+; Mg2+; Mn2+
196. H2O + trans-1,3-Dichloropropene <-> HCl + trans-3-Chloro-2-propene-1-ol
197. Tetrabromobisphenol A <-> Tribromobisphenol A + Hydrobromic acid
198. NAD+ + 1,2-Dihydroxy-6-methylcyclohexa-3,5-dienecarboxylate <-> NADH + H+ + CO2 + 2,3-Dihydroxytoluene
199. NAD+ + cis-1,2-Dihydroxy-4-methylcyclohexa-3,5-diene-1-carboxylate <-> NADH + H+ + CO2 + 4-Methylcatechol
200. NADP+ + cis-1,2-Dihydroxy-4-methylcyclohexa-3,5-diene-1-carboxylate <-> H+ + NADPH + CO2 + 4-Methylcatechol
201. NAD+ + Toluene-cis-dihydrodiol <-> NADH + H+ + 2,3-Dihydroxytoluene
202. NAD+ + p-Cumic alcohol <-> NADH + H+ + p-Cumic aldehyde
203. 2 Thiosulfate + Decylubiquinone <-> Tetrathionate + Decylubiquinol
204. Cyanide + Thiosulfate <-> Sulfite + Thiocyanate
   thiosulfate sulfurtransferase (EC 2.8.1.1): Arabidopsis thaliana STR1 (O64530), STR2 (Q24JL3), STR16 (Q39129), STR18 (Q9FKW8); Escherichia coli pspE (P23857); Homo sapiens; Mus musculus Tst (P52196); Rattus norvegicus Tst (P24329), Mpst (P97532)
   activators (+): Cysteine
   inhibitors (-): NaCl; Sodium sulfate
205. NAD+ + (3S,4R)-3,4-Dihydroxycyclohexa-1,5-diene-1,4-dicarboxylate <-> NADH + H+ + CO2 + 3,4-Dihydroxybenzoate
206. Maleate <-> Fumarate
   maleate isomerase (EC 5.2.1.1): Alcaligenes faecalis maiA (O24766)
207. NH3 + Maleate <-> H2O + Maleamate
208. ATP + D-Allose <-> ADP + D-Allose 6-phosphate
   hexokinase (EC 2.7.1.1): Rattus norvegicus Hk2 (P27881), Hk3 (P27926)
   allose kinase (EC 2.7.1.55): Escherichia coli alsK (P32718)
209. H2O + O2 + S-Sulfanylglutathione <-> 2 H+ + Reduced glutathione + Sulfite
   sulfur dioxygenase (EC 1.13.11.18): Homo sapiens
210. 5-Chloro-1,2,4-trihydroxybenzene <-> HCl + 2-Hydroxy-1,4-benzoquinone
211. ATP + L-Glutamate + tRNA(Glu) <-> Diphosphate + AMP + L-Glutamyl-tRNA(Glu)
   glutamate---tRNA ligase (EC 6.1.1.17): Bacillus subtilis gltX (P22250); Escherichia coli glnS (P00962), gltX (P04805); Saccharomyces cerevisiae GUS1 (P46655), MSE1 (P48525); Thermosynechococcus elongatus gltX (Q8DLI5); Thermus thermophilus gltX (P27000)
   Ligases forming aminoacyl-tRNA and related compounds (EC 6.1.1): Escherichia coli
   activators (+): Regulatory factor beta
   inhibitors (-): Glutamol-AMP
   cofactors: Zn2+
212. NAD+ + D-chiro-Inositol <-> NADH + H+ + 2D-2,3,5/4,6-Pentahydroxycyclohexanone
   D-chiro-inositol 1-dehydrogenase (EC 1.1.1.369): Bacillus subtilis iolG (P26935)
213. N-Cyclohexylformamide <-> H2O + Cyclohexyl isocyanide
214. H2O + N-Cyclohexylformamide <-> Formate + Cyclohexylamine
215. NAD+ + D-Lactate <-> Pyruvate + NADH + H+
   With NAD(+) or NADP(+) as acceptor (EC 1.1.1): Enterococcus faecium vanH (Q05709); Lactobacillus delbrueckii subsp. bulgaricus hdhA (Q48534)
   D-lactate dehydrogenase (EC 1.1.1.28): Lactobacillus brevis; Lactobacillus delbrueckii subsp. bulgaricus ldhA (P26297); Lactobacillus helveticus P30901; Lactobacillus leichmannii; Lactobacillus pentosus P26298; Lactobacillus plantarum ldhD (Q88VJ2); Leuconostoc mesenteroides; Oenococcus oeni; Pediococcus damnosus; Pediococcus pentosaceus
   L-lactate dehydrogenase (EC 1.1.1.27): Lactococcus lactis subsp. lactis; Streptococcus mutans ldh (P26283)
   activators (+): Fructose 1,6-bisphosphate
   inhibitors (-): ADP; ATP; Cupric sulfate; GTP; Iodoacetic acid; L-Lactate; Mercuric chloride; Oxamate; p-Hydroxymercuribenzoate
216. H2O + FAD + Trimethylamine <-> FADH2 + Trimethylamine N-oxide
217. H+ + NADPH + O2 + Trimethylamine <-> H2O + NADP+ + Trimethylamine N-oxide
   flavin-containing monooxygenase (EC 1.14.13.8): Homo sapiens FMO3 (P31513); Sus scrofa FMO1 (P16549)
218. NAD+ + myo-Inositol <-> NADH + H+ + 2,4,6/3,5-Pentahydroxycyclohexanone
   inositol 2-dehydrogenase (EC 1.1.1.18): Bacillus subtilis iolG (P26935)
219. (S)(+)-Allantoin <-> (R)(-)-Allantoin
220. H2O + (S)(+)-Allantoin <-> Allantoate
   allantoinase (EC 3.5.2.5): Arabidopsis thaliana; Escherichia coli allB (P77671); Glycine max
   inhibitors (-): 1,4-Dithiothreitol
   cofactors: Co2+; Ni2+; Zn2+
221. H+ + NADPH + Nitrobenzene <-> H2O + NADP+ + Nitrosobenzene
222. H2O + Aminoparathion <-> 4-Hydroxyaniline + Diethylthiophosphoric acid
223. 2-Oxohept-3-enedioate <-> 2-Hydroxyhepta-2,4-dienedioate
   2-hydroxymuconate tautomerase (EC 5.3.2.6): Bacillus subtilis ywhB (P70994)
224. H2O + 2-Oxohept-3-enedioate <-> 2,4-Dihydroxyhept-2-enedioate
225. Pyruvate + NTP <-> Phosphoenolpyruvate + NDP
226. 2-Oxoglutarate + O-Phospho-L-serine <-> L-Glutamate + 3-Phosphohydroxypyruvate
   phosphoserine transaminase (EC 2.6.1.52): Arabidopsis thaliana; Entamoeba histolytica; Escherichia coli serC (P23721); Homo sapiens PSAT1 (Q9Y617); Spinacia oleracea
   cofactors: Pyridoxal phosphate
227. H2O + O-Phospho-L-serine <-> Phosphate + L-Serine
   phosphoserine phosphatase (EC 3.1.3.3): Escherichia coli serB (P0AGB0); Rattus norvegicus Psph (Q5M819); Thermus thermophilus TT_C1695 (Q72H00)
   cofactors: Mg2+
228. H2O + O-Phospho-L-serine <-> Phosphate + Serine
   N-acylneuraminate-9-phosphatase (EC 3.1.3.29): Homo sapiens NANP (Q8TBE9)
   acid phosphatase (EC 3.1.3.2): Lupinus luteus
229. (2R,3S)-2,3-Dimethylmalate <-> H2O + Dimethylmaleate
230. 4-Carboxy-4-hydroxy-2-oxoadipate <-> H2O + (E)-4-Oxobut-1-ene-1,2,4-tricarboxylate
231. 4-Carboxy-4-hydroxy-2-oxoadipate <-> Pyruvate + Oxaloacetate
   4-hydroxy-4-methyl-2-oxoglutarate aldolase (EC 4.1.3.17): Pseudomonas putida Pput_1361 (A5W059)
   cofactors: Mg2+; Mn2+
232. 4-Aminobenzoate + 4-Aminobenzenesulfonate <-> 4 H+ + 4-Carboxy-4'-sulfoazobenzene
233. 2 H+ + O2 + 4-Aminobenzenesulfonate <-> NH3 + 4-Sulfocatechol
234. (R)-2-Methyl-3-oxopropanoyl-CoA <-> (S)-2-Methyl-3-oxopropanoyl-CoA
   methylmalonyl-CoA epimerase (EC 5.1.99.1): Rattus norvegicus
   cofactors: Co2+
235. (R)-2-Methyl-3-oxopropanoyl-CoA <-> Succinyl-CoA
   methylmalonyl-CoA mutase (EC 5.4.99.2): Homo sapiens MMUT (P22033); Propionibacterium freudenreichii subsp. shermanii mutA (P11652), mutB (P11653)
   cofactors: Coenzyme B12
236. H2O + 1,8-Diazacyclotetradecane-2,9-dione <-> N-(6-Aminohexanoyl)-6-aminohexanoate
237. L-Citramalyl-CoA <-> Pyruvate + Acetyl-CoA
   malyl-CoA lyase (EC 4.1.3.24): Haloarcula marismortui aceB (Q5V0X0), citE1 (Q5V463)
   cofactors: Mg2+
238. Reduced thioredoxin + 3'-Phosphoadenylyl sulfate <-> Oxidized thioredoxin + Adenosine 3',5'-bisphosphate + Sulfite
239. H+ + 2,4-Dichlorophenoxyacetate + 2 e- <-> Cl- + 4-Chlorophenoxyacetate
240. O2 + 2-Oxoglutarate + 2,4-Dichlorophenoxyacetate <-> H2O + CO2 + Glyoxylate + Succinate + 2,4-Dichlorophenol
241. O-Acetyl-L-serine + Sulfide <-> L-Cysteine + Acetate
   cystathionine beta-synthase (EC 4.2.1.22): Trypanosoma cruzi CBS5 (Q9BH24), CBS6 (Q9BKB2)
   cysteine synthase (EC 2.5.1.47): Aeropyrum pernix; Arabidopsis thaliana OASA1 (P47998), CYSD1 (Q9S6Z7), CYSC1 (Q9S757), CYSD2 (Q9SXS7); Escherichia coli cysM (P16703); Mimosa pudica; Solanum tuberosum PCAS-1 (Q76MX2), PCS-2-1 (Q9FS26), PCS-1 (Q9FS27), PCAS-2 (Q9FS29); Spinacia oleracea CYSK (P32260), Q00834, SAT1 (Q42588), CYSC (Q43153)
   cofactors: Pyridoxal phosphate
242. H+ + NADPH + O2 + 4-Ethylphenol <-> H2O + NADP+ + 1-(4'-Hydroxyphenyl)ethanol
243. Fumarate + Acetoacetate <-> H2O + 4-Fumarylacetoacetate
244. H2O + Benzonitrile <-> Benzamide
245. 2 H2O + Benzonitrile <-> NH3 + Benzoate
246. 3,4-Dihydroxy-3,4-dihydro-9-fluorenone <-> H2O + 4-Hydroxy-9-fluorenone
247. NAD+ + H2O + Xanthine <-> NADH + H+ + Urate
   xanthine dehydrogenase (EC 1.17.1.4): Bos taurus XDH (P80457); Glycine max; Rhodobacter capsulatus xdhA (O54050), xdhB (O54051), xdhC (Q9X7K2)
248. H2O + 1,2-Dichloroethane <-> HCl + 2-Chloroethanol
249. H2O + Melamine <-> NH3 + 2-Hydroxy-4,6-diamino-1,3,5-triazine
250. Coenzyme A + Homocitrate <-> H2O + Acetyl-CoA + 2-Oxoglutarate
   homocitrate synthase (EC 2.3.3.14): Azotobacter vinelandii nifV (P05342); Saccharomyces cerevisiae LYS20 (P48570), LYS21 (Q12122); Thermus thermophilus lys20 (O87198)
   inhibitors (-): Citrate; Lysine; desulfo-CoA
251. Homocitrate <-> H2O + But-1-ene-1,2,4-tricarboxylate
   homoaconitate hydratase (EC 4.2.1.36): Methanocaldococcus jannaschii hacA (Q58409), hacB (Q58667)
   inhibitors (-): trans-Aconitate
252. NAD+ + Cyclohexanol <-> NADH + H+ + Cyclohexanone
   alcohol dehydrogenase (EC 1.1.1.1): Coturnix coturnix japonica ADH1 (P19631); Equus caballus P00327; Homo sapiens ADH1B (P00325), ADH1C (P00326), ADH1A (P07327), ADH4 (P08319); Macaca mulatta ADH1A (P28469); Mesocricetus auratus; Rattus norvegicus Adh5 (P12711); Struthio camelus ADH4 (P80468)
   enzyme (EC ): Pseudomonas putida morB (Q51990)
   carbonyl reductase (NADPH) (EC 1.1.1.184): Mesocricetus auratus
   inhibitors (-): 5alpha-Androstane-17beta-ol-3-one; Androst-4-ene-3,17-dione
253. NAD+ + H2O + 2-Carboxybenzaldehyde <-> NADH + H+ + Phthalate
254. L-Fucose <-> L-Fuculose
   L-arabinose isomerase (EC 5.3.1.4): Geobacillus stearothermophilus araA (Q9S467)
   cofactors: Mn2+
255. NAD+ + L-Fucose <-> NADH + H+ + L-Fucono-1,5-lactone
   D-threo-aldose 1-dehydrogenase (EC 1.1.1.122): Sus scrofa
256. NAD+ + H2O + Salicylaldehyde <-> NADH + H+ + Salicylate
   aldehyde dehydrogenase (NAD+) (EC 1.2.1.3): Homo sapiens ALDH2 (P05091)
257. Androst-5-ene-3,17-dione <-> Androst-4-ene-3,17-dione
   steroid Delta-isomerase (EC 5.3.3.1): Comamonas testosteroni ksi (P00947); Homo sapiens HSD3B1 (P14060)
   glutathione transferase (EC 2.5.1.18): Homo sapiens GSTA1 (P08263), GSTA3 (Q16772)
   cofactors: NADH; NADPH
258. NAD+ + cis-2,3-Dihydroxy-2,3-dihydro-p-cumate <-> NADH + H+ + 2,3-Dihydroxy-p-cumate
259. 4-Hydroxyphthalate <-> CO2 + 3-Hydroxybenzoate
260. Naphthyl-2-methyl-succinyl-CoA <-> 2 H+ + Naphthyl-2-methylene-succinyl-CoA
261. Coenzyme A + Naphthyl-2-methyl-succinyl-CoA <-> Succinyl-CoA + 2-Naphthoyl-CoA
262. NAD+ + (+)-cis-3,4-Dihydrophenanthrene-3,4-diol <-> NADH + H+ + Phenanthrene-3,4-diol
263. NADP+ + 2,3,4,5-Tetrahydrodipicolinate <-> H+ + NADPH + L-2,3-Dihydrodipicolinate
   4-hydroxy-tetrahydrodipicolinate reductase (EC 1.17.1.8): Escherichia coli dapB (P04036); Mycobacterium tuberculosis dapB (P9WP23)
   inhibitors (-): Pyridine 2,6-dicarboxylate
264. H2O + Succinyl-CoA + 2,3,4,5-Tetrahydrodipicolinate <-> Coenzyme A + N-Succinyl-2-L-amino-6-oxoheptanedioate
   2,3,4,5-tetrahydropyridine-2,6-dicarboxylate N-succinyltransferase (EC 2.3.1.117): Escherichia coli dapD (P0A9D8)
265. NAD+ + 2,3,4,5-Tetrahydrodipicolinate <-> NADH + H+ + L-2,3-Dihydrodipicolinate
   4-hydroxy-tetrahydrodipicolinate reductase (EC 1.17.1.8): Escherichia coli dapB (P04036); Mycobacterium tuberculosis dapB (P9WP23)
   inhibitors (-): Dipicolinic acid
266. NAD+ + cis-3-(Carboxy-ethyl)-3,5-cyclo-hexadiene-1,2-diol <-> NADH + H+ + 3-(2,3-Dihydroxyphenyl)propanoate
267. H2O + Oxidized ferredoxin + Carbon monoxide <-> CO2 + Reduced ferredoxin
268. 1,2-Bis(4-hydroxyphenyl)-2-propanol <-> H2O + 4,4'-Dihydroxy-alpha-methylstilbene
269. ATP + 2-Deoxy-5-keto-D-gluconic acid <-> ADP + 2-Deoxy-5-keto-D-gluconic acid 6-phosphate
270. Phenanthrene-1,2-oxide <-> 1-Phenanthrol
271. H+ + 3-Dehydro-L-gulonate 6-phosphate <-> CO2 + L-Xylulose 5-phosphate
   3-dehydro-L-gulonate-6-phosphate decarboxylase (EC 4.1.1.85): Escherichia coli ulaD (P39304)
272. HCl + 1,2,4-Trichlorobenzene <-> 1,3,4,6-Tetrachloro-1,4-cyclohexadiene
273. 1,2,4-Trichlorobenzene <-> 1,4-Dichlorobenzene
274. Homoisocitrate <-> H2O + But-1-ene-1,2,4-tricarboxylate
   homoaconitate hydratase (EC 4.2.1.36): Methanocaldococcus jannaschii hacA (Q58409), hacB (Q58667); Thermus thermophilus hacB (Q9ZND9), hacA (Q9ZNE0)
275. NAD+ + Homoisocitrate <-> NADH + H+ + CO2 + 2-Oxoadipate
   homoisocitrate dehydrogenase (EC 1.1.1.87): Thermus thermophilus
   isocitrate dehydrogenase (NADP+) (EC 1.1.1.42): Thermus thermophilus
276. Ethanol + NADP+ <-> H+ + NADPH + Acetaldehyde
   alcohol dehydrogenase (NADP+) (EC 1.1.1.2): Rana perezi ADH8 (O57380); Saccharomyces cerevisiae; Sus scrofa AKR1A1 (P50578)
   carbonyl reductase (NADPH) (EC 1.1.1.184): Cavia porcellus
   alcohol dehydrogenase (EC 1.1.1.1): Cupriavidus necator; Kluyveromyces lactis ADH3 (P49384); Pyrococcus furiosus adhA (O73949)
277. NAD+ + Ethanol <-> NADH + H+ + Acetaldehyde
   alcohol dehydrogenase (EC 1.1.1.1): Acetobacter pasteurianus; Coturnix coturnix japonica ADH1 (P19631); Cupriavidus necator; Danio rerio adh8a (Q6P0S5); Desulfovibrio gigas Q9R593; Drosophila lebanonensis Adh (P10807); Drosophila melanogaster Adh (P00334); Equus caballus P00327, P00328; Homo sapiens ADH1B (P00325), ADH1C (P00326), ADH1A (P07327), ADH4 (P08319), ADH5 (P11766); Kluyveromyces lactis ADH3 (P49384); Lactococcus lactis subsp. cremoris; Lactococcus lactis subsp. lactis; Macaca mulatta ADH1A (P28469); Mesocricetus auratus; Moraxella sp. P81786; Mus musculus Adh1 (P00329), Adh4 (Q9QYY9); Phaseolus vulgaris; Rattus norvegicus Adh5 (P12711); Saccharomyces cerevisiae ADH1 (P00330), ADH4 (P10127), ADH5 (P38113); Saimiri sciureus; Struthio camelus ADH4 (P80468); Sulfolobus solfataricus adh (P39462); Zea mays
   carbonyl reductase (NADPH) (EC 1.1.1.184): Cavia porcellus
   S-(hydroxymethyl)glutathione dehydrogenase (EC 1.1.1.284): Homo sapiens ADH5 (P11766)
   methanol dehydrogenase (EC 1.1.1.244): Bacillus methanolicus mdh (P31005), act (Q8KP10)
   activators (+): Mg2+; Octanoate
   inhibitors (-): 1,10-Phenanthroline; 2-Chloroethanol; 3-Acetylpyridine-adenine dinucleotide; 5alpha-Androstane-17beta-ol-3-one; ADP; ADPribose; AMP; ATP; Biochanin; Daidzein; Fomepizole; Genistein; Isobutyramide; Octanoate; Pyrazole; Testosterone; Tetramethylen sulfoxide; Tetramethylene sulfoxid; Trifluoroethanol; o-Phenantroline
   cofactors: Mg2+; Zn2+
278. O2 + 3,4-Dihydroxyphenylacetate <-> 2-Hydroxy-5-carboxymethylmuconate semialdehyde
   3,4-dihydroxyphenylacetate 2,3-dioxygenase (EC 1.13.11.15): Brevibacterium fuscum Q45135
279. NAD+ + 3-Methylbenzyl alcohol <-> NADH + H+ + 3-Methylbenzaldehyde
   aldehyde reductase (EC 1.1.1.21): Candida tenuis
280. 5-Aminolevulinate <-> (S)-4-Amino-5-oxopentanoate
281. 2 5-Aminolevulinate <-> 2 H2O + Porphobilinogen
   porphobilinogen synthase (EC 4.2.1.24): Escherichia coli hemB (P0ACB2)
   cofactors: Zn2+
282. H2O + Dihydrocoumarin <-> 3-(2-Hydroxyphenyl)propanoate
283. NAD+ + cis-1,2-Dihydroxy-1,2-dihydro-7-hydroxymethylnaphthalene <-> NADH + H+ + 1,2-Dihydroxy-7-hydroxymethylnaphthalene
284. H2O + cis-3-Chloroacrylic acid <-> 3-Oxopropanoate + HCl
   In C-halide compounds (EC 3.8.1): Coryneform bacterium cis-caaD (Q6VPE5)
285. NAD+ + cis-1,2-Dihydroxy-1,2-dihydro-8-methylnaphthalene <-> NADH + H+ + 1,2-Dihydroxy-8-methylnaphthalene
286. Succinate + Ubiquinone <-> Fumarate + Ubiquinol
   succinate dehydrogenase (ubiquinone) (EC 1.3.5.1): Escherichia coli Q1REK2
   inhibitors (-): Malonate; Oxaloacetate
287. H2O + epsilon-Caprolactam <-> 6-Aminohexanoate
288. NAD+ + cis-1,2-Dihydro-3-ethylcatechol <-> NADH + H+ + 3-Ethylcatechol
289. 3,4-Dihydroxyphthalate <-> CO2 + 3,4-Dihydroxybenzoate
290. ATP + Coenzyme A + 2,4-Dichlorobenzoate <-> Diphosphate + AMP + 2,4-Dichlorobenzoyl-CoA
291. 4 H2O + O2 + 4 Sulfur <-> 2 H+ + 2 Hydrogen sulfide + 2 HSO3-
292. ATP + D-Glycerate <-> 2-Phospho-D-glycerate + ADP
   glycerate 2-kinase (EC 2.7.1.165): Escherichia coli garK (P23524); Picrophilus torridus gck (Q6KZ25)
   Phosphotransferases with an alcohol group as acceptor (EC 2.7.1): Thermotoga maritima
   cofactors: Mg2+
293. NAD+ + D-Glycerate <-> NADH + H+ + 3-Hydroxypyruvate
   L-lactate dehydrogenase (EC 1.1.1.27): Geobacillus stearothermophilus ldh (P00344)
   hydroxypyruvate reductase (EC 1.1.1.81): Bos taurus; Rattus norvegicus Grhpr (B0BN46)
   inhibitors (-): NADP+
294. NAD+ + cis-1,2-Dihydrobenzene-1,2-diol <-> NADH + H+ + Catechol
295. Lactoyl-CoA <-> H2O + Acryloyl-CoA
296. Acetate + Lactoyl-CoA <-> Acetyl-CoA + L-Lactate
297. NAD+ + Benzyl alcohol <-> NADH + H+ + Benzaldehyde
   alcohol dehydrogenase (EC 1.1.1.1): Brevibacterium sp.; Coturnix coturnix japonica ADH1 (P19631); Homo sapiens ADH1B (P00325), ADH1C (P00326), ADH1A (P07327), ADH4 (P08319), ADH5 (P11766); Macaca mulatta ADH1A (P28469); Rattus norvegicus Adh1 (P06757), Adh5 (P12711); Sulfolobus solfataricus adh (P39462)
   aryl-alcohol dehydrogenase (EC 1.1.1.90): Lactobacillus plantarum lp_3054 (F9USH4)
   cofactors: Zn2+
298. H+ + NADPH + O2 + 3-Hydroxyphenylacetate <-> H2O + NADP+ + Homogentisate
299. 1,1,1-Trichloro-2,2-bis(4-chlorophenyl)ethane <-> HCl + 1,1-Dichloro-2,2-bis(4-chlorophenyl)ethylene
300. L-threo-3-Methylaspartate <-> L-Glutamate
   methylaspartate mutase (EC 5.4.99.1): Clostridium cochlearium glmE (P80077), glmS (P80078); Clostridium tetanomorphum glmS (Q05488), glmE (Q05509)
   cofactors: 5'-Deoxyadenosine; Cob(II)alamin; Coenzyme B12; Methylcobalamin
301. L-threo-3-Methylaspartate <-> NH3 + Mesaconate
302. NAD+ + Epiandrosterone <-> NADH + H+ + 5alpha-Androstane-3,17-dione
   3alpha-hydroxysteroid 3-dehydrogenase (EC 1.1.1.357): Homo sapiens AKR1C2 (P52895)
   3alpha-hydroxysteroid dehydrogenase (B-specific) (EC 1.1.1.50): Comamonas testosteroni hsdA (P80702)
303. Coenzyme M 7-mercaptoheptanoylthreonine-phosphate heterodisulfide + Dihydromethanophenazine <-> N-(7-Mercaptoheptanoyl)threonine O3-phosphate + 2-Mercaptoethanesulfonate + Methanophenazine
304. O2 + 4-Hydroxy-3-methoxy-benzenemethanol <-> H2O2 + 4-Hydroxy-3-methoxy-benzaldehyde
   vanillyl-alcohol oxidase (EC 1.1.3.38): Penicillium simplicissimum VAOA (P56216)
305. H+ + NADPH + O2 + Resorcinol <-> H2O + NADP+ + Benzene-1,2,4-triol
306. O2 + 2,2',3-Trihydroxydiphenylether <-> 2-Hydroxy-6-oxo-6-(2-hydroxyphenoxy)-hexa-2,4-dienoate
307. H2O + n Poly(ethylene terephthalate) <-> n-1 Poly(ethylene terephthalate) + Mono(2-hydroxyethyl) terephthalate
308. NAD+ + alpha-Hydroxy-p-xylene <-> NADH + H+ + p-Tolualdehyde
   aldehyde reductase (EC 1.1.1.21): Candida tenuis
309. O2 + 2-Aminophenol <-> 2-Aminomuconate semialdehyde
   2-aminophenol 1,6-dioxygenase (EC 1.13.11.74): Pseudomonas sp. amnB (O33477), amnA (O33478)
   inhibitors (-): 4-Chlorocatechol
   cofactors: Fe2+
310. O2 + 2'-Aminobiphenyl-2,3-diol <-> 2-Hydroxy-6-oxo-(2'-aminophenyl)-hexa-2,4-dienoate
311. CO2 + Acetophenone <-> H+ + Benzoyl acetate
312. O2 + 2 Acetophenone <-> 2 2-Hydroxyacetophenone
313. NAD+ + H2O + Nitrite <-> NADH + H+ + Nitrate
314. H2O + NADP+ + Nitrite + 1,4-Benzoquinone <-> H+ + NADPH + O2 + p-Nitrophenol
   4-nitrophenol 4-monooxygenase (EC 1.14.13.167): Pseudomonas sp. pnpA (C1I201)
   cofactors: FAD
315. H2O + 2 Oxidized ferredoxin + Nitrite <-> 2 Reduced ferredoxin + Nitrate
316. H2O + NADP+ + Nitrite <-> H+ + NADPH + Nitrate
317. Acceptor + 5alpha-Androstane-3,17-dione <-> Reduced acceptor + Androst-4-ene-3,17-dione
318. Glutaryl-CoA + Acceptor <-> CO2 + Crotonoyl-CoA + Reduced acceptor
   glutaryl-CoA dehydrogenase (EC 1.3.8.6): Homo sapiens GCDH (Q92947)
319. H2O + Acceptor + Nitrogen <-> Nitrous oxide + Reduced acceptor
320. H2O + Methylamine + Acceptor <-> NH3 + Formaldehyde + Reduced acceptor
   methylamine dehydrogenase (amicyanin) (EC 1.4.9.1): Paracoccus denitrificans mauA (P22619), mauB (P29894), Q8VUS7, qhnDH (Q8VUS8), Q8VUT0; Pseudomonas reinekei
   inhibitors (-): Cuprizone; Isoniazid; Quinacrine; Semicarbazide; p-Chloromercuribenzoate
   cofactors: 2,6-Dichloroindophenol; Cytochrome c; Hexacyanoferrate(III); O2
321. Acceptor + Cyclohexane-1-carboxyl-CoA <-> Reduced acceptor + Cyclohex-1-ene-1-carboxyl-CoA
322. Glycolate + Acceptor <-> Glyoxylate + Reduced acceptor
   (S)-2-hydroxy-acid oxidase (EC 1.1.3.15): Homo sapiens
323. H2O + N-Methyl-L-glutamate + Acceptor <-> L-Glutamate + Formaldehyde + Reduced acceptor
324. 3 H2O + Hydrogen sulfide + Acceptor <-> Sulfite + Reduced acceptor
325. H2O + Acceptor + 2-Furoyl-CoA <-> Reduced acceptor + S-(5-Hydroxy-2-furoyl)-CoA
326. (S)-4-Hydroxymandelate + Acceptor <-> Reduced acceptor + 4-Hydroxyphenylglyoxylate
327. Glutaryl-CoA + Acceptor <-> Reduced acceptor + Glutaconyl-1-CoA
328. O2 + Catechol <-> 2-Hydroxymuconate semialdehyde
   catechol 2,3-dioxygenase (EC 1.13.11.2): Pseudomonas stutzeri cdo (Q8KLV4); Rhodococcus sp.
   biphenyl-2,3-diol 1,2-dioxygenase (EC 1.13.11.39): Burkholderia xenovorans LB400 bphC (P47228)
329. O2 + Catechol <-> cis,cis-Muconate
   catechol 1,2-dioxygenase (EC 1.13.11.1): Candida albicans HQD2 (P86029)
330. alpha-D-Glucose <-> beta-D-Glucose
   aldose 1-epimerase (EC 5.1.3.3): Escherichia coli galM (P0A9C3); Homo sapiens GALM (Q96C23); Lactococcus lactis subsp. lactis
331. ATP + alpha-D-Glucose <-> alpha-D-Glucose 6-phosphate + ADP
   hexokinase (EC 2.7.1.1): Rattus norvegicus Hk1 (P05708), Hk2 (P27881), Hk3 (P27926); Saccharomyces cerevisiae
   glucokinase (EC 2.7.1.2): Rattus norvegicus; Saccharomyces cerevisiae
332. alpha-D-Glucose + (Phosphate)n <-> alpha-D-Glucose 6-phosphate + (Phosphate)n
333. alpha-D-Glucose 6-phosphate <-> beta-D-Fructose 6-phosphate
   glucose-6-phosphate isomerase (EC 5.3.1.9): Rattus norvegicus; Saccharomyces cerevisiae
334. alpha-D-Glucose 6-phosphate <-> beta-D-Glucose 6-phosphate
   glucose-6-phosphate 1-epimerase (EC 5.1.3.15): Saccharomyces cerevisiae PGI1 (P12709)
   enzyme (EC ): Saccharomyces cerevisiae
335. FAD + Butanoyl-CoA <-> Crotonoyl-CoA + FADH2
   butyryl-CoA dehydrogenase (EC 1.3.8.1): Homo sapiens ACADS (P16219); Rattus norvegicus Acads (P15651)
   medium-chain-acyl-CoA dehydrogenase (EC 1.3.8.7): Homo sapiens ACADM (P11310); Rattus norvegicus Acadm (P08503)
   isovaleryl-CoA dehydrogenase (EC 1.3.8.4): Homo sapiens IVD (P26440)
   activators (+): Electron-transferring flavoprotein; Phenazine methosulfate
336. NAD+ + Butanoyl-CoA <-> NADH + H+ + Crotonoyl-CoA
   enoyl-[acyl-carrier-protein] reductase (NADH) (EC 1.3.1.9): Arabidopsis thaliana MOD1 (Q9SLA8); Escherichia coli fabI (P0AEK4); Plasmodium falciparum fabI (Q965D5), FabI (Q9BH77); Pseudomonas aeruginosa fabI (Q9ZFE4); Spinacia oleracea; Staphylococcus aureus fabI (Q2FZQ3); Streptococcus pneumoniae fabK (Q9FBC5)
   trans-2-enoyl-CoA reductase (NAD+) (EC 1.3.1.44): Euglena gracilis TER (Q5EU90); Vibrio cholerae fabV (Q9KRA3)
   inhibitors (-): (4R)-4-Benzyl-2-(thiophen-3-yl)-4,5-dihydro-1,3-oxazole; (4S)-4-Benzyl-2-(thiophen-3-yl)-4,5-dihydro-1,3-oxazole; 1-Benzyl-4-(4-methoxyphenyl)-1H-imidazole; 1-Benzyl-4-[4-(trifluoromethyl)phenyl]-1H-imidazole; 1-Methyl-4-(thiophen-3-yl)-1H-imidazole; 1-[(2-Methylphenyl)methyl]-4-(thiophen-3-yl)-1H-imidazole; 1-[(3-Methylphenyl)methyl]-4-(thiophen-3-yl)-1H-imidazole; 1-[(3-Nitrophenyl)methyl]-4-(thiophen-3-yl)-1H-imidazole; 1-[(4-Methoxyphenyl)methyl]-4-(thiophen-3-yl)-1H-imidazole; 1-[(4-Methylphenyl)methyl]-4-(thiophen-2-yl)-1H-imidazole; 1-[(4-Methylphenyl)methyl]-4-(thiophen-3-yl)-1H-imidazole; 1-[([1,1'-Biphenyl]-4-yl)methyl]-4-(thiophen-3-yl)-1H-imidazole; 3-[(4-Methylphenyl)methyl]-5-(thiophen-3-yl)-1,2,4-oxadiazole; 4-(2,3-Dichlorophenyl)-1-[(4-Methylphenyl)methyl]-1H-imidazole; 4-(4-Methoxyphenyl)-1-[(4-methylphenyl)methyl]-1H-imidazole; 4-(4-Methoxyphenyl)-1-{[4-(trifluoromethyl)phenyl]methyl}-1H-imidazole; 4-[(4-Methylphenyl)methyl]-2-(thiophen-3-yl)-1,3-oxazole; 4-{[4-(Thiophen-3-yl)-1H-imidazol-1-yl]methyl}aniline; 4-{[4-(Thiophen-3-yl)-1H-imidazol-1-yl]methyl}benzoic acid; 5-(4-Methoxyphenyl)-2-[(3-methylphenyl)methyl]-1H-imidazole; 5-[(4-Methylphenyl)methyl]-3-(thiophen-3-yl)-1,2,4-oxadiazole; 6-Methyl-2-(propylsulfonyl)thieno[3,2-d][1,2,3]diazaborinin-1(2H)-ol; Cyperine; Phenylimidazole derivative; Triclosan

Pathway: Microbial metabolism in diverse environments (SABIO-RK).